alpha-glycerophosphoric acid
Rattus norvegicus, Comparative Toxicogenomics Database, MeSH C029620

Interactions in context:
- 1-butyrylglycerol promotes the reaction [[GK protein results in increased metabolism of Glycerol] which results in increased chemical synthesis of alpha-glycerophosphoric acid] (PMID 9606984)
- [GK protein results in increased metabolism of Glycerol] which results in increased chemical synthesis of alpha-glycerophosphoric acid (PMID 9606984)
- monoacetin promotes the reaction [[GK protein results in increased metabolism of Glycerol] which results in increased chemical synthesis of alpha-glycerophosphoric acid] (PMID 9606984)

Effects on cell and tissue processes:
- [Genistein affects lipid metabolic process] which results in decreased abundance of alpha-glycerophosphoric acid, in Plasma (PMID 39954026)
- alpha-glycerophosphoric acid results in increased mitochondrial ATP transmembrane transport, in Insulin-Secreting Cells, Cell Line, Tumor, Mitochondria (PMID 23939247)
